Ligand: HLA-DMB
Organism: Homo sapiens
Protein name: HLA class II histocompatibility antigen, DM beta chain

Receptors in cell-cell communication lists:
CD4 (T-cell surface glycoprotein CD4): listed by CellChatDB (via LIANA), CellChatDB v2, LIANA consensus, NicheNet v2, OmniPath ligrecextra; MHC-II signalling; cell-cell contact; KEGG: hsa04514; stimulation
CD74 (HLA class II histocompatibility antigen gamma chain): listed by NicheNet v2